JUN (Jun proto-oncogene, AP-1 transcription factor subunit) (part 1 of 2)
Homo sapiens, OmniPath curated transcription factor targets

Targets, with the resources that list them (655):
- ERG: ENCODE-proximal
- ADCY4: ENCODE-distal
- ANXA1: DoRothEA, ENCODE-proximal, ReMap
- RBPJ: ENCODE-distal
- C1S: ENCODE-distal
- TFF1: CollecTRI, DoRothEA, ExTRI, IntAct, NTNU.Curated, RegNetwork, TRED, TRRUST; PMID 12021387, 16452188, 16651411, 17317669
- MOGAT2: ENCODE-distal
- DTD2: ENCODE-proximal
- COL6A3 (collagen type VI alpha 3 chain): ENCODE-distal
- NEU1: ENCODE-proximal
- ARL4A: ENCODE-distal
- CCK: CollecTRI, DoRothEA, TFactS, TRRUST; PMID 1360635
- SMAD7: CollecTRI, DoRothEA, ExTRI, FANTOM4, NTNU.Curated, TFactS, TRRUST; PMID 10843994, 15579469
- IL23A: CollecTRI, CytReg, DoRothEA, TRRUST; PMID 17569750, 19592489, 22904313
- CCND3: KEGG-MEDICUS
- TOX2: DoRothEA, ENCODE-proximal, ReMap
- H2AC17: ENCODE-proximal
- VEGFA: CollecTRI, DoRothEA, DoRothEA-A, ExTRI, HTRI, HTRIdb, KEGG, KEGG-MEDICUS, NTNU.Curated, RegNetwork, TFactS, TRED, TRRD, TRRUST; PMID 10885623, 11204570, 11281649, 11353786, 11678207, 11731421, 12163680, 14602779 and 12 more
- BRIX1: ENCODE-proximal
- RAB5IF: ENCODE-proximal
- KRABD3: ENCODE-proximal
- SNX16: ENCODE-proximal
- AIG1: ENCODE-distal
- ARIH1: ENCODE-proximal
- DEGS1: ENCODE-distal
- SLC4A8: ENCODE-distal
- DAB2: DoRothEA, ENCODE-distal, ENCODE-proximal, ReMap
- PPP1R15B: ENCODE-proximal
- BEX2: CollecTRI, DoRothEA, ExTRI, TRRUST; PMID 20482821, 21384344
- EGFR: CollecTRI, DoRothEA, ExTRI, HOCOMOCO, ReMap, TRRUST; PMID 10803405, 15923621, 16170369, 16423552, 18604200, 23455325
- WDR74: ENCODE-proximal
- NFKB2: CollecTRI, DoRothEA, RegNetwork, TRED, TRRUST; PMID 7541912
- FASLG: CollecTRI, CytReg, DoRothEA, ExTRI, KEGG, NTNU.Curated, TRRUST; PMID 10744679, 10811113, 11003676, 11397794, 12618758, 14563113, 15160330, 15546613 and 6 more
- EAF2: ENCODE-distal
- ETV4: ENCODE-distal
- LRPPRC: ENCODE-distal
- KRT16: CollecTRI, DoRothEA, ExTRI, RegNetwork, SIGNOR, TRED, TRRUST; PMID 12954631, 16214953
- MYC: CollecTRI, DoRothEA, ExTRI, FANTOM4, IntAct, KEGG, NTNU.Curated, RegNetwork, TRED, TRRUST; PMID 14523011, 1774959, 18037408, 20410304, 21607323, 21835891, 2498162, 8276360
- TBX4: ENCODE-distal
- NAT1: CollecTRI, DoRothEA, DoRothEA-A, HTRI, HTRIdb, RegNetwork, TRED; PMID 12946272
- SYK: CollecTRI, DoRothEA, ExTRI, NTNU.Curated, TRRUST; PMID 22354960
- ZEB1: ENCODE-distal
- IL3: CollecTRI, CytReg, DoRothEA, ExTRI, TFactS, TRRUST; PMID 1571552, 7579683, 7642615, 8228815, 8454603
- KRT80: ENCODE-proximal
- CXCL8: CollecTRI, CytReg, DoRothEA, DoRothEA-A, ExTRI, HTRI, HTRIdb, IntAct, KEGG, NTNU.Curated, ORegAnno, TFactS, TRRD, TRRUST; PMID 10817569, 10969814, 11120852, 11399048, 11864912, 12209633, 12218154, 12643600 and 28 more
- TP73: CollecTRI, DoRothEA, TRRUST; PMID 15302867
- CCL5 (C-C motif chemokine ligand 5): CollecTRI, CytReg, DoRothEA, ExTRI, GEREDB, KEGG, RegNetwork, TFactS, TRED, TRRD, TRRUST; PMID 10075858, 10760799, 11413310, 19828633, 20862675, 26096887, 7513046
- RGS1: ENCODE-distal
- CYCS: ENCODE-proximal
- RHOB: ARACNe-GTEx, CollecTRI, DoRothEA, ExTRI, TRRUST; PMID 21565167, 24636898
- MBIP (MAP3K12 binding inhibitory protein 1): ENCODE-proximal
- UBC: ARACNe-GTEx, DoRothEA, ENCODE-proximal, ReMap
- EBF1: ENCODE-distal
- H1-3: ENCODE-distal
- PMF1 (polyamine modulated factor 1): ENCODE-proximal
- LPAR1: ENCODE-distal
- SERPIND1: ENCODE-distal, ENCODE-proximal
- TPM1: ENCODE-distal
- ITIH2: ENCODE-distal
- MTRNR2L1: ENCODE-proximal
- RBCK1: ENCODE-proximal
- GTSF1: ENCODE-distal
- FAS: CollecTRI, DoRothEA, ExTRI, JASPAR, KEGG, NTNU.Curated, RegNetwork, TRED, TRRUST; PMID 10903433, 11733515, 12963547, 19670268
- VCAM1: CollecTRI, DoRothEA, GEREDB, HOCOMOCO, KEGG, RegNetwork, TRED, TRRUST; PMID 16271621, 9468519
- RTL10: ENCODE-proximal
- KIF5C: ENCODE-proximal
- PI4KA: ENCODE-proximal
- IL12RB1 (interleukin 12 receptor subunit beta 1): KEGG
- CHRNA9: KEGG-MEDICUS
- HOXB9 (homeobox B9): ENCODE-distal
- AFMID: ENCODE-distal
- NTRK1: CollecTRI, DoRothEA, DoRothEA-A, HTRI, HTRIdb, RegNetwork, TRED; PMID 15870692
- PPIL2: ENCODE-proximal
- H1-1: ENCODE-distal
- ANKRD30BL: ENCODE-proximal
- CCN2: CollecTRI, DoRothEA, ENCODE-proximal, ExTRI, TRRUST; PMID 20697347, 20711235
- TMEM126B: ENCODE-distal
- MAFK: DoRothEA, ENCODE-proximal, HOCOMOCO, ReMap
- APOH: ENCODE-distal
- ZNF595: ENCODE-proximal
- RAB36: ENCODE-proximal
- ABCG1: ENCODE-distal
- IL24: CollecTRI, CytReg, DoRothEA, ENCODE-proximal, ExTRI, RegNetwork, TRED, TRRUST; PMID 10942517, 21357535
- ICAM4: ENCODE-distal
- NAA25: KEGG
- ANKRD1: CollecTRI, ENCODE-proximal, ExTRI; PMID 24515436
- LINC01554: ENCODE-proximal
- APOBR: ENCODE-distal
- FGL1: ENCODE-distal
- LEPROT: ENCODE-proximal
- OPTN: ENCODE-distal
- GPR162 (G protein-coupled receptor 162): ENCODE-distal
- CREB5: DoRothEA, ENCODE-proximal, JASPAR, ReMap
- ITPR1: DoRothEA, ENCODE-distal, ReMap
- ESYT2: DoRothEA, ENCODE-proximal, JASPAR, ReMap
- GSDMB: ENCODE-distal
- MAPK7: KEGG
- GLS: CollecTRI, SIGNOR; PMID 28111979
- TMEM114: ENCODE-proximal
- CARD8: ENCODE-proximal
- CSTA: CollecTRI, DoRothEA, DoRothEA-A, HTRI, HTRIdb, TRRUST; PMID 9651321
- NTS (neurotensin): CollecTRI, DoRothEA, ExTRI, GEREDB, JASPAR, RegNetwork, TRED, TRRUST; PMID 7476995, 7791794
- DOCK9: ENCODE-proximal
- GAS2L3: ENCODE-proximal
- RANBP1: ENCODE-proximal
- IRF4: ENCODE-distal
- PTGS1: DoRothEA, ENCODE-distal, RegNetwork, TRED
- PDGFRB: CollecTRI, DoRothEA, ENCODE-distal, ExTRI, RegNetwork, TRED; PMID 23064464
- HSD17B2 (hydroxysteroid 17-beta dehydrogenase 2): ENCODE-distal
- PTPRB: ENCODE-distal, ENCODE-proximal
- BATF3: CollecTRI, DoRothEA, RegNetwork, TRED, TRRUST; PMID 12087103
- ZNF593: ENCODE-proximal
- MMP1 (matrix metallopeptidase 1): CollecTRI, DoRothEA, DoRothEA-A, ExTRI, HTRI, HTRIdb, IntAct, KEGG, NTNU.Curated, TFactS, TRRUST; PMID 10206959, 10913304, 10914841, 10995748, 11156425, 11259586, 12871225, 14550555 and 18 more
- PLD1: DoRothEA, ENCODE-proximal, ReMap
- DYNLT4: ENCODE-proximal
- RTN4: DoRothEA, ENCODE-proximal, ReMap
- USP20: ENCODE-distal
- RSPH14: ENCODE-proximal
- ALDH1A1: ENCODE-distal
- ADAM9: ENCODE-proximal
- SEC22B: ENCODE-proximal
- ACAP1: ENCODE-distal
- TEX15: ENCODE-distal
- ITGB8: CollecTRI, DoRothEA, TRRUST; PMID 21878622
- PRR15L: ENCODE-distal
- BCAT1: ENCODE-proximal
- RAB34: ENCODE-distal
- TRIM48: ENCODE-proximal
- OSBPL10 (oxysterol binding protein like 10): ENCODE-distal
- IL12B: CollecTRI, CytReg, DoRothEA, ExTRI, GEREDB, HOCOMOCO, KEGG, RegNetwork, TRED, TRRUST; PMID 11279072, 14688340, 15187114, 15270850, 25567680
- ATF3: ARACNe-GTEx, CollecTRI, DoRothEA, ENCODE-proximal, ExTRI, GEREDB, JASPAR, ReMap, RegNetwork, TRED, TRRUST; PMID 10979959, 14667575, 21304988, 22870894, 8576171
- SCOC: ENCODE-proximal
- LMNA: DoRothEA, ENCODE-proximal, HOCOMOCO, ReMap
- PASD1: ENCODE-distal
- TNFRSF10B: CollecTRI, ENCODE-proximal, NTNU.Curated; PMID 22065586
- ASXL1: ENCODE-proximal
- TIMP2: CollecTRI, DoRothEA, ReMap, RegNetwork, TRED, TRRUST; PMID 8810321
- SPI1: CollecTRI, DoRothEA, ENCODE-distal, ExTRI, GEREDB, RegNetwork, TRED, TRRUST; PMID 10411939, 17283046, 9178763, 9988737
- TBX2: ENCODE-distal
- RPL32: ENCODE-distal
- TKFC: ENCODE-distal
- LORICRIN: CollecTRI, DoRothEA, ExTRI, TRRUST; PMID 12200429
- RPL24: ENCODE-proximal
- NEFL: CollecTRI, DoRothEA, TRRUST; PMID 8180132
- EML4: ENCODE-distal
- FANK1: ENCODE-proximal
- LDLR: DoRothEA, ENCODE-proximal, ReMap
- ANXA2: DoRothEA, ENCODE-proximal, HOCOMOCO, ReMap
- WEE1: CollecTRI, ENCODE-proximal, NTNU.Curated; PMID 11500387
- PPP1R15A: CollecTRI, ENCODE-proximal, ExTRI, NTNU.Curated; PMID 15225883
- RO60: ENCODE-distal
- PTGER4 (prostaglandin E receptor 4): ENCODE-proximal
- NOX5: CollecTRI, DoRothEA, IntAct, TRRUST; PMID 22348975
- GFAP: CollecTRI, DoRothEA, ExTRI, NFIRegulomeDB, NTNU.Curated, PAZAR; PMID 24123203, 8515262
- GAPDH: ENCODE-distal
- CYP7B1: ENCODE-distal
- RARA: CollecTRI, DoRothEA, TRRUST; PMID 9377582
- LGALS3: CollecTRI, DoRothEA, ExTRI, NTNU.Curated, TRRUST; PMID 12788225, 16285957
- NLE1: ENCODE-proximal
- NEK6: DoRothEA, ENCODE-distal, ReMap
- STX12: ENCODE-proximal
- PTGS2 (prostaglandin-endoperoxide synthase 2): ARACNe-GTEx, CollecTRI, DoRothEA, DoRothEA-A, ExTRI, GEREDB, HTRI, HTRIdb, NTNU.Curated, RegNetwork, TFactS, TRED, TRRUST; PMID 10668496, 10811116, 11234900, 11278336, 11356200, 11901151, 11980644, 12057991 and 24 more
- F3: CollecTRI, DoRothEA, ExTRI, HOCOMOCO, KEGG, NTNU.Curated, RegNetwork, TRED, TRRUST; PMID 11057875, 14603525, 15201277, 15636197, 20671239, 23038262, 7615158, 8647847 and 2 more
- ZC3H4: ENCODE-proximal
- CTSH: ENCODE-distal
- TXN: CollecTRI, DoRothEA, RegNetwork, TRED, TRRUST; PMID 12414792
- PECR: ENCODE-distal
- TNFRSF10A: CollecTRI, DoRothEA, RegNetwork, TRED, TRRUST; PMID 12082627
- EZH2: CollecTRI, DoRothEA, TRRUST; PMID 23116973
- FAM124B: ENCODE-proximal
- DDX21: CollecTRI, DoRothEA, TRRUST; PMID 22550165
- CD82: CollecTRI, DoRothEA, GEREDB, TFactS, TRRD, TRRUST; PMID 10913345, 15580298
- NGF (nerve growth factor): CollecTRI, DoRothEA, ExTRI, RegNetwork, TRED, TRRUST; PMID 11733514, 11905996, 2111020, 8717334
- CCDC116: ENCODE-proximal
- RMI2: ENCODE-distal
- P2RY8 (P2Y receptor family member 8): ENCODE-distal
- TLR4 (toll like receptor 4): ENCODE-proximal
- NEK3: ENCODE-distal
- LATS1: ENCODE-distal
- NOCT: ENCODE-proximal
- LTBP2: ENCODE-proximal
- MGME1: ENCODE-proximal
- PARD6B: DoRothEA, ENCODE-proximal, ReMap
- PRG4 (proteoglycan 4): ENCODE-distal
- ZNF280B: ENCODE-proximal
- ITGAX: CollecTRI, DoRothEA, DoRothEA-A, ExTRI, HTRI, HTRIdb, NTNU.Curated, RegNetwork, TFactS, TRED, TRRD, TRRUST; PMID 8621914, 8649405, 8649434, 9295357
- MPP4: ENCODE-proximal
- OXTR: CollecTRI, DoRothEA, ExTRI, NTNU.Curated, RegNetwork, TRED, TRRUST; PMID 10218980, 15494465, 16569740
- MSANTD3: ENCODE-proximal
- ECD: ENCODE-distal
- EMP1: ENCODE-proximal
- VDR: CollecTRI, DoRothEA, ExTRI, FANTOM4, TRRUST; PMID 15930183, 17121851
- VAT1L: ENCODE-distal
- APOC3: CollecTRI, DoRothEA, ExTRI, GEREDB, TRRUST; PMID 11229886, 9760243
- HECTD2: ENCODE-distal
- STX5 (syntaxin 5): ENCODE-proximal
- ABCB1 (ATP binding cassette subfamily B member 1): CollecTRI, DoRothEA, ExTRI, GEREDB, RegNetwork, SIGNOR, TRED, TRRUST; PMID 10369069, 12907627, 14612525, 17283040, 17452336, 18213731, 23678002
- ERCC1: CollecTRI, DoRothEA, ENCODE-proximal, NTNU.Curated, ReMap, RegNetwork, TRED; PMID 10228559, 16426580
- TP53: CollecTRI, DoRothEA, DoRothEA-A, ExTRI, FANTOM4, HTRI, HTRIdb, KEGG, RegNetwork, TRED, TRRUST; PMID 10072388, 10348347, 12963547, 17321721, 18604200, 20697347, 22353755, 22859294
- NBPF1: ENCODE-proximal
- DDX10: ENCODE-proximal
- GLTPD2: ENCODE-distal
- BAGE3: ENCODE-proximal
- BPIFB2: ENCODE-distal
- CSAG1: ENCODE-distal
- ITGBL1: DoRothEA, ENCODE-proximal, JASPAR, ReMap
- CCL2: CollecTRI, CytReg, DoRothEA, ENCODE-proximal, ExTRI, KEGG, NFIRegulomeDB, RegNetwork, TRED, TRRUST; PMID 10918580, 12667961, 14752027, 18024959, 18443042, 19162185, 19299558, 19371341 and 3 more
- TNFAIP3: ENCODE-proximal
- WFDC1: ENCODE-distal
- CDK4: KEGG
- PXT1: ENCODE-proximal
- SOD3: ENCODE-distal
- RARB: CollecTRI, DoRothEA, HOCOMOCO, TRRUST; PMID 9377582
- STRN3: ENCODE-proximal
- AGER: KEGG
- CDK5R1: CollecTRI, DoRothEA, TRRUST; PMID 22550165
- TRMO: ENCODE-proximal
- H2AC14: ENCODE-proximal
- RAD1: ENCODE-proximal
- IL1B: CollecTRI, CytReg, DoRothEA, ExTRI, KEGG, NTNU.Curated, TRRUST; PMID 10226077, 11145674, 11306276, 14686613, 16365456, 16729332, 17283046, 18566416 and 6 more
- ZNF620: ENCODE-proximal
- ZNF335: ENCODE-proximal
- TNF: CollecTRI, CytReg, DoRothEA, ExTRI, KEGG, NTNU.Curated, RegNetwork, TFactS, TRED, TRRD, TRRUST; PMID 10318823, 10551799, 10688670, 10748079, 10754326, 10837498, 10913190, 10952728 and 34 more
- FOXA2: ENCODE-distal
- DNAJC30: ENCODE-distal
- NQO1: CollecTRI, DoRothEA, DoRothEA-A, ExTRI, GEREDB, HTRI, HTRIdb, NTNU.Curated, TFactS, TRRD, TRRUST; PMID 11035254, 20833713, 8004128, 8065332, 8375015, 9058597
- YDJC (YdjC chitooligosaccharide deacetylase homolog): ENCODE-proximal
- FAXDC2: ENCODE-distal
- LYRM1 (LYR motif containing 1): ENCODE-proximal
- IBSP: CollecTRI, DoRothEA, ExTRI, GEREDB, NTNU.Curated, TFactS, TRRUST; PMID 16087680, 23485603, 8837013, 9084640
- HLF: ENCODE-distal
- MAGEA12: ENCODE-distal
- IL5: CollecTRI, CytReg, DoRothEA, DoRothEA-A, ExTRI, GEREDB, KEGG, PAZAR, RegNetwork, TFactS, TRED; PMID 10491186, 11579103, 12452838, 16373364, 17687519, 17845581, 7592673, 7615560 and 2 more
- CREM: CollecTRI, DoRothEA, ENCODE-distal, ENCODE-proximal, JASPAR, TRRUST; PMID 21757709
- MTRNR2L4: ENCODE-distal
- DNAH14: ENCODE-distal
- LEPR: ENCODE-proximal
- IL1A: CollecTRI, CytReg, DoRothEA, DoRothEA-A, HTRI, HTRIdb, KEGG, NTNU.Curated, TRRUST; PMID 19299558, 8688489
- SOD2: CollecTRI, DoRothEA, TFactS, TRRUST; PMID 15330761
- CYP2J2: CollecTRI, DoRothEA, DoRothEA-A, ExTRI, GEREDB, HTRI, HTRIdb, TRRUST; PMID 12737630, 16008525, 20180943, 20194533
- UBR4: ENCODE-distal
- FOSL1: CollecTRI, DoRothEA, DoRothEA-A, ExTRI, FANTOM4, RegNetwork, SIGNOR, TRED, TRRUST; PMID 13679379, 15806162, 17082637, 18435914
- NOTCH3: ENCODE-distal
- BAGE5: ENCODE-proximal
- STAR (steroidogenic acute regulatory protein): CollecTRI, DoRothEA, ExTRI, NTNU.Curated, SIGNOR, TRRUST; PMID 14673133, 18755854, 18974265, 18987158, 19022561, 19150388, 21047949, 25001622
- PFDN1: DoRothEA, ENCODE-proximal, ReMap
- ABL1: CollecTRI, ENCODE-proximal, ExTRI; PMID 15145216, 9746785
- GPRC5C: ENCODE-distal
- ZBTB35: ENCODE-distal
- RAB3IL1: ENCODE-distal
- LTN1: ENCODE-proximal
- NOS3: CollecTRI, DoRothEA, ENCODE-distal, ExTRI, GEREDB, NTNU.Curated, TRRUST; PMID 11382920, 16453281, 17919072, 17933457, 18556800, 20371606
- MSR1: CollecTRI, DoRothEA, ExTRI, TRRUST; PMID 8114743, 9743233
- NUCB2: ENCODE-distal
- PRMT1: ENCODE-distal
- IL4R: KEGG
- CDKN1A: CollecTRI, DoRothEA, ExTRI, NTNU.Curated, RegNetwork, TRED, TRRUST; PMID 10072388, 10506225, 10733944, 11136975, 12054510, 12717415, 18094076, 18210215 and 2 more
- G6PC1: ENCODE-distal
- NEIL1: CollecTRI, DoRothEA, TRRUST; PMID 16118226
- FOS: ARACNe-GTEx, CollecTRI, DoRothEA, DoRothEA-A, ExTRI, GEREDB, NTNU.Curated, PAZAR, RegNetwork, TRED; PMID 10521486, 10858536, 11950097, 12231642, 12392213, 12760745, 1380150, 14561487 and 16 more
- H1-6: ENCODE-distal
- EBI3: ENCODE-distal
- TCF12: DoRothEA, ENCODE-distal, ReMap
- LIPC (lipase C, hepatic type): ENCODE-distal
- PPARA: CollecTRI, DoRothEA, DoRothEA-A, HTRI, HTRIdb, RegNetwork, TRED, TRRUST; PMID 10542237, 18625220
- CA5A (carbonic anhydrase 5A): ENCODE-distal
- BCR: CollecTRI, DoRothEA, ENCODE-proximal, ExTRI, HOCOMOCO, ReMap; PMID 15145216, 9746785
- AJUBA: ENCODE-proximal
- BRCA1: CollecTRI, DoRothEA, ENCODE-distal, ExTRI, IntAct, TRRUST; PMID 16229810, 17434164
- HIRA: ENCODE-proximal
- NAMPT: CollecTRI, DoRothEA, TRRUST; PMID 16701870
- GALNT5: ENCODE-proximal
- ANGPT2: KEGG-MEDICUS
- UNC45B: ENCODE-proximal
- PICALM: ENCODE-distal
- LGR5: ENCODE-distal
- MAPK4: KEGG
- LMO7: ENCODE-distal
- BAGE4: ENCODE-proximal
- CCR7: DoRothEA, ENCODE-distal, RegNetwork, TRED
- CD1A: KEGG
- CYP11A1: CollecTRI, DoRothEA, ExTRI, GEREDB, RegNetwork, TRED, TRRUST; PMID 11057754, 11325530, 17210646, 7629150
- HSPA1B (heat shock protein family A (Hsp70) member 1B): ENCODE-proximal
- GIMAP4: ENCODE-distal
- CYP3A4: DoRothEA, ORegAnno; PMID 14742674
- OLA1: ENCODE-distal
- TNFRSF13B: ENCODE-distal
- ZNF217: ENCODE-proximal
- MELTF: CollecTRI, DoRothEA, TRRUST; PMID 8836133
- AP4S1: ENCODE-proximal
- RELB (RELB proto-oncogene, NF-kB subunit): CollecTRI, DoRothEA, ExTRI, NTNU.Curated, RegNetwork, TRED, TRRUST; PMID 15596805, 17446175
- PDE4DIP: ENCODE-proximal
- PGR: CollecTRI, DoRothEA, DoRothEA-A, ExTRI, HTRI, HTRIdb, NTNU.Curated, RegNetwork, TRED, TRRUST; PMID 12446585, 14684847
- ZNF718: ENCODE-proximal
- EMP3: ENCODE-proximal
- JUND: CollecTRI, ENCODE-proximal, ExTRI; PMID 2504580, 8922393
- IL2: CollecTRI, CytReg, DoRothEA, DoRothEA-A, ExTRI, HTRI, HTRIdb, IntAct, KEGG, NTNU.Curated, RegNetwork, TFactS, TRED, TRRD, TRRUST; PMID 10320367, 10700231, 10878360, 12370343, 12884855, 16116194, 17097050, 1737937 and 21 more
- CA2: CollecTRI, DoRothEA, TRRUST; PMID 11382925
- CCNB1IP1: ENCODE-proximal
- SPINK5 (serine peptidase inhibitor Kazal type 5): ENCODE-distal
- RPS29: ENCODE-proximal
- SERPINE1: CollecTRI, DoRothEA, ENCODE-proximal, ExTRI, KEGG, NTNU.Curated, ReMap, RegNetwork, TRED; PMID 10591684, 11223948, 11440364, 12390531, 12905745, 14592829, 15069077, 16105028 and 9 more
- MMP9: CollecTRI, DoRothEA, DoRothEA-A, ExTRI, IntAct, KEGG, KEGG-MEDICUS, NTNU.Curated, ORegAnno, PAZAR, RegNetwork, TFactS, TRED, TRRD, TRRUST; PMID 10935492, 11326313, 11429784, 11774399, 15708369, 15777790, 15949416, 16014933 and 9 more
- MAP3K1 (mitogen-activated protein kinase kinase kinase 1): CollecTRI, DoRothEA, ExTRI, NTNU.Curated, TRRUST; PMID 16452190, 21969564, 9710625
- SSH1: ENCODE-proximal
- CD59: ENCODE-proximal
- ENPP2: CollecTRI, ENCODE-distal, NTNU.Curated; PMID 22975311
- JUN: CollecTRI, DoRothEA, ENCODE-proximal, ExTRI, FANTOM4, JASPAR, NTNU.Curated, PAZAR, RegNetwork, TRED, TRRUST; PMID 10022869, 10366004, 10471787, 10535756, 10582624, 11281649, 12054430, 12414794 and 58 more
- ADH6: ENCODE-distal
- PRSS3P2: KEGG
- SDCBP2: ENCODE-proximal
- REN: CollecTRI, DoRothEA, ExTRI, GEREDB, TFactS, TRRD, TRRUST; PMID 15238629, 9690204
- ETS1: CollecTRI, DoRothEA, ExTRI, GEREDB, NTNU.Curated, ReMap, RegNetwork, TRED, TRRUST; PMID 1945412, 8247540
